PARP10 (poly(ADP-ribose) polymerase family member 10)
Homo sapiens, CollecTRI2

Regulator class: transcription cofactor
Content: signed links from curated resources and from text mining of abstracts (ExTRI2); counts in brackets are statements of an increase or a decrease

Activated targets (3):
- ATM (ATM serine/threonine kinase): ExTRI2; PMID 36187556
- PARP12 (poly(ADP-ribose) polymerase family member 12): ExTRI2 (2 up, 0 down); PMID 32511303, 33051211
- TIPARP (TCDD inducible poly(ADP-ribose) polymerase): ExTRI2 (2 up, 0 down); PMID 33051211, 32511303

Repressed targets (10):
- AURKA (aurora kinase A): ExTRI2; PMID 29515234, 36358629
- CXCL8 (C-X-C motif chemokine ligand 8): GOA; PMID 23575687
- FH (fumarate hydratase): ExTRI2; PMID 29293500
- FOXO1 (forkhead box O1): ExTRI2; PMID 29293500
- GSK3B (glycogen synthase kinase 3 beta): ExTRI2; PMID 23332125, 23474714
- IDH2 (isocitrate dehydrogenase (NADP(+)) 2): ExTRI2; PMID 29293500
- IKBKG (inhibitor of nuclear factor kappa B kinase regulatory subunit gamma): ExTRI2; PMID 23575687
- KCNA1 (potassium voltage-gated channel subfamily A member 1): ExTRI2; PMID 33059680
- NFKBIA (NFKB inhibitor alpha): GOA; PMID 23575687
- PPARGC1A (PPARG coactivator 1 alpha): ExTRI2; PMID 29293500

Targets with no sign in the literature, given a negative sign by the database's default rules (6):
- G3BP1 (G3BP stress granule assembly factor 1): ExTRI2; PMID 37873303
- KCND3 (potassium voltage-gated channel subfamily D member 3): ExTRI2; PMID 33059680
- PLEC (plectin): ExTRI2; PMID 15953538
- PLK1 (polo like kinase 1): ExTRI2; PMID 32060423
- PRKCD (protein kinase C delta): ExTRI2; PMID 33059680
- RAN (RAN, member RAS oncogene family): ExTRI2; PMID 23473667
